Causal activity model. Organism: Homo sapiens.

1. hormone activity, enabled by IAPP [sequence similarity: GO_REF:0000024]
   input: CALCR [PMID 35324283]
   occurs in: extracellular region [PMID 17374526]
   part of: amylin receptor 2 signaling pathway [PMID 35324283]
   directly positively regulates (+) step 3 (CALCR amylin receptor activity) [direct assay: PMID 32296767]
2. coreceptor activity, enabled by RAMP2 [direct assay: PMID 35324283]
   input: CALCR [PMID 35324283]
   occurs in: plasma membrane [PMID 9620797]
   part of: amylin receptor 2 signaling pathway (transports or maintains localisation of CALCRL) [PMID 35324283]
   directly positively regulates (+) step 3 (CALCR amylin receptor activity) [direct assay: PMID 17916776]
3. amylin receptor activity, enabled by CALCR [direct assay: PMID 35324283]
   input: GNAS [PMID 35324283]
   occurs in: plasma membrane [PMID 7588285]
   part of: adenylate cyclase-activating G protein-coupled receptor signaling pathway (part of amylin receptor 2 signaling pathway) [PMID 35324283]
   directly positively regulates (+) step 4 (GNAS G protein activity) [direct assay: PMID 37963465]
4. G protein activity, enabled by GNAS [direct assay: PMID 17110384]
   occurs in: cytoplasmic side of plasma membrane [PMID 12135370]
   part of: adenylate cyclase-activating G protein-coupled receptor signaling pathway [PMID 17110384]
   directly positively regulates (+) step 5 (ADCY6 adenylate cyclase activity) [direct assay: PMID 17110384]
5. adenylate cyclase activity, enabled by ADCY6 [direct assay: PMID 17916776, PMID 23842570]
   output: 3',5'-cyclic AMP [PMID 17916776, PMID 23842570]
   part of: adenylate cyclase-activating G protein-coupled receptor signaling pathway [PMID 17110384]

Gene products: ADCY6, CALCR, CALCRL, GNAS, IAPP, RAMP2

Model: Signaling by Amylin mediated by IAPP ligand activating CALCR-RAMP2 (AMYR2) receptor complex (Human)